EC 1.1.1.111: 3-(imidazol-5-yl)lactate dehydrogenase

Reaction catalysed:
- (S)-3-(imidazol-5-yl)lactate + NAD(+) = 3-(imidazol-5-yl)pyruvate + NADH + H(+)
- (S)-3-(imidazol-5-yl)lactate + NADP(+) = 3-(imidazol-5-yl)pyruvate + NADPH + H(+)
Class: Oxidoreductases (EC 1.-.-.-) > Acting on the CH-OH group of donors (EC 1.1.-.-) > With NAD(+) or NADP(+) as acceptor (EC 1.1.1.-)
Rhea reactions: (S)-3-(imidazol-5-yl)lactate + NAD(+) = 3-(imidazol-5-yl)pyruvate + NADH + H(+) (RHEA:12036); (S)-3-(imidazol-5-yl)lactate + NADP(+) = 3-(imidazol-5-yl)pyruvate + NADPH + H(+) (RHEA:12040)
